Equation: alpha-D-glucosaminyl-[heparan sulfate](n) + 3'-phosphoadenylyl sulfate = 3-sulfo-alpha-D-glucosaminyl-[heparan sulfate](n) + adenosine 3',5'-bisphosphate + H(+)
Left side:
- alpha-D-glucosaminyl-[heparan sulfate](n): POLYMER:9830; formula C6H14NO5(C12H15NO19S3)n, charge (1)(-4)n; polymer of CHEBI:58388
- 3'-phosphoadenylyl sulfate [3'-phosphonato-5'-adenylyl sulfate(4−)]: CHEBI:58339; formula C10H11N5O13P2S, charge -4; SMILES Nc1ncnc2c1ncn2[C@@H]1O[C@H](COP(=O)([O-])OS(=O)(=O)[O-])[C@@H](OP(=O)([O-])[O-])[C@H]1O
Right side:
- 3-sulfo-alpha-D-glucosaminyl-[heparan sulfate](n): POLYMER:9831; formula C6H13NO8S(C12H15NO19S3)n, charge (0)(-4)n; polymer of CHEBI:70975
- adenosine 3',5'-bisphosphate [adenosine 3',5'-bismonophosphate(4−)]: CHEBI:58343; formula C10H11N5O10P2, charge -4; SMILES Nc1ncnc2c1ncn2[C@@H]1O[C@H](COP(=O)([O-])[O-])[C@@H](OP(=O)([O-])[O-])[C@H]1O
- H(+) [hydron]: CHEBI:15378; formula H, charge 1; SMILES [H+]
Status: approved, chemically balanced.

Enzymes curated in Swiss-Prot (15 proteins, 3 organisms):
- Homo sapiens (Human): HS3ST1 (O14792; experimental; PMID:8900198, PMID:9988768); HS3ST5 (Q8IZT8; experimental; PMID:18223645); HS3ST6 (Q96QI5; by similarity); HS3ST2 (Q9Y278; experimental; PMID:9988768); HS3ST4 (Q9Y661; experimental; PMID:34351732); HS3ST3B1 (Q9Y662; experimental; PMID:9988768); HS3ST3A1 (Q9Y663; experimental; PMID:15304505, PMID:9988768)
- Mus musculus (Mouse): Hs3st1 (O35310; experimental; PMID:15060080); Hs3st6 (Q5GFD5; curator inference; PMID:15303968); Hs3st2 (Q673U1; by similarity); Hs3st3a1 (Q8BKN6; by similarity); Hs3st5 (Q8BSL4); Hs3st3b1 (Q9QZS6; by similarity)
- Rattus norvegicus (Rat): Hs3st2 (Q80W66; by similarity); Hs3st1 (Q9ESG5)

Literature: PMID:9988767, PMID:9988768

Enzyme classification: EC 2.8.2.23, [heparan sulfate]-glucosamine 3-sulfotransferase 1; EC 2.8.2.29, [heparan sulfate]-glucosamine 3-sulfotransferase 2; EC 2.8.2.30, [heparan sulfate]-glucosamine 3-sulfotransferase 3
Gene Ontology function: GO:0008467 [heparan sulfate]-glucosamine 3-sulfotransferase activity
Cross-references: KEGG R05798
Rhea entry RHEA:15461.
